Ortholog: transcription elongation regulator 1
KEGG ortholog K12824
Symbol: TCERG1, CA150

Pathways
- Spliceosome (map03040)
- Longevity regulating pathway - worm (map04212)

Functional classification
- KEGG Orthology (KO) > Brite Hierarchies > Protein families: genetic information processing > Spliceosome
- Spliceosome > Complex A > U1 snRNP components > U1 related factors
- Spliceosome > Complex B > U1 snRNP components > U1 related factors

Genes in model organisms
- Homo sapiens (human): TCERG1
- Mus musculus (house mouse): Tcerg1
- Drosophila melanogaster (fruit fly): CG42724
- Caenorhabditis elegans (nematode): tcer-1
- Arabidopsis thaliana (thale cress): PRP40C
- Rattus norvegicus (rat): Tcerg1
- Danio rerio (zebrafish): tcerg1a, tcerg1b
- Oryza sativa japonica (Japanese rice): 4348939

References
- Goldstrohm AC et al. The transcription elongation factor CA150 interacts with RNA polymerase II and the pre-mRNA splicing factor SF1. Mol Cell Biol 21:7617-28 (2001) doi:10.1128/MCB.21.22.7617-7628.2001
